# penicillin-N,2-oxoglutarate:oxygen oxidoreductase (ring-expanding)
KEGG reaction R05301

Equation:
Penicillin N + 2-Oxoglutarate + Oxygen <=> Deacetoxycephalosporin C + Succinate + CO2 + H2O

Compounds:
- H2O (C00001, H2O)
- Oxygen (C00007, O2)
- CO2 (C00011, CO2)
- 2-Oxoglutarate (C00026, C5H6O5)
- Succinate (C00042, C4H6O4)
- Penicillin N (C06564, C14H21N3O6S)
- Deacetoxycephalosporin C (C06565, C14H19N3O6S)

Substrate-product pairs:
- Penicillin N / Deacetoxycephalosporin C (RC01322)

Pathways:
- Penicillin and cephalosporin biosynthesis (map00311)
- Metabolic pathways (map01100)
- Biosynthesis of secondary metabolites (map01110)

Modules:
- Cephamycin C biosynthesis, aminoadipate + cycteine + valine => cephamycin C (M00673)

Enzymes:
- deacetoxycephalosporin-C synthase (EC 1.14.20.1)

Orthologs:
- deacetoxycephalosporin-C synthase (cefE, K12744)

Cross-references:
- RHEA: 20751
